PI4K2A (Homo sapiens): relations recorded in Comparative Toxicogenomics Database
Gene-to-gene relations here were derived automatically, often by joining two papers through a shared chemical. They need not mean that one gene acts on the other.

PI4K2A is affected by Aflatoxin B2 alpha [PMID 30157460]; Arsenic Trioxide [PMID 30093655]; CGP 52608 [PMID 28238834]; FR900359 [PMID 37730182]; N(alpha)-methyl-L-tryptophan [PMID 31054353]; aflatoxin B1 [PMID 22100608, 28458013]; all-trans-retinoic acid [PMID 30093655]; aristolochic acid A [PMID 33212167]; avobenzone [PMID 31016361]; benzene [PMID 19162166]; benzo[a]pyrene [PMID 27901495]; bisphenol A [PMID 21932408, 29275510]; caffeine [PMID 35688186]; cobalt dichloride [PMID 19320972, 19376846]; copper(II) sulfate [PMID 19549813]; crocidolite asbestos [PMID 18687144]; cyclosporin A [PMID 25562108]; dioxygen [PMID 26516004]; ivermectin [PMID 32959892]; methyl methanesulfonate [PMID 23649840]; paracetamol [PMID 22230336, 33387578]; temozolomide [PMID 31758290]; thimerosal [PMID 27188386]; uranium atom [PMID 15672453]; urethane [PMID 28818685].
PI4K2A is affected by valproic acid [PMID 17963808, 20546886, 21427059, 23179753, 25979313].
PI4K2A is in a complex with RORA.